MRPL40P1 (Homo sapiens): relations recorded in Comparative Toxicogenomics Database

MRPL40P1 is affected by aristolochic acid A [PMID 33212167].